Pathway figure: MOLECULAR TARGETED THERAPIES FOR PANCREATIC CANCER
Paper: MOLECULAR TARGETED THERAPIES FOR PANCREATIC CANCER. Daniel Borja-Cacho, et al. Am J Surg. ;196(3):430-441. PMC2570700, F2
Text mining of the figure suggests these Homo sapiens genes: TNFSF10, HLA-DRB4, TNFRSF10A, TNFRSF10B, APP, AAAS, AAA1, KRT5, BID, CASP1, CASP2, CASP4, CASP5, CASP6, CASP8, CASP9, CASP10, CASP12, CASP14, CASP3, CASP7, BAX, BAK1, APAF1, DIABLO, ALPI, ALPP, CD47, IAPP, MAGT1

Caption: When TRAIL binds to Death Receptor 4 (DR4) or Death Receptor 5 (DR5), the Death Inducing Signal Complex is formed. This leads to apoptosis through the extrinsic or intrinsic pathway. Mapatumumab is an agonistic antibody that triggers apoptosis through DR4. TRA-8 and Lexatumumab are two agonistic anti-DR5 antibodies that also induce apoptosis in cancer cells.
